MCTP2 (Homo sapiens): relations recorded in Comparative Toxicogenomics Database
This database curates links between chemicals and genes. Its gene-to-gene pairs are inferred by rule, often only because both genes are linked to the same chemical, so the cited papers may not show a direct effect.

MCTP2 is affected by 2,2',4,4'-Tetrabromodiphenyl ether [PMID 19095052]; 2-palmitoylglycerol [PMID 37199045]; CGP 52608 [PMID 28238834]; Copper [PMID 20971185]; Lactic Acid [PMID 30851411]; S-(1,2-dichlorovinyl)-L-cysteine [PMID 35811015]; aflatoxin B1 [PMID 22100608, 27153756]; all-trans-retinoic acid [PMID 23724009]; aristolochic acid A [PMID 33212167]; benzo[a]pyrene [PMID 27901495]; bis(2-ethylhexyl) phthalate [PMID 31163220]; bisphenol A [PMID 29275510, 31601247, 31715268, 35817127, 36232920]; caffeine [PMID 35688186]; formaldehyde [PMID 23649840]; fulvestrant [PMID 31601247]; hydroquinone [PMID 31256213]; methotrexate [PMID 24449571]; nickel atom [PMID 25583101]; nickel sulfate [PMID 22714537]; ozone [PMID 35430440]; potassium chromate [PMID 22714537]; silicon dioxide [PMID 23806026]; sodium arsenite [PMID 22714537]; sulforaphane [PMID 26833863, 31838189]; testosterone [PMID 33359661].
MCTP2 is affected by trichostatin A [PMID 24935251]; triclosan [PMID 30510588]; valproic acid [PMID 24383497]; vorinostat [PMID 27188386].
MCTP2 is in a complex with RORA.